MNXR194594: reaction in the MetaNetX namespace

Reaction: GDP + an alpha-D-mannosylinositol-1-phosphodihydroceramide + H(+) = GDP-alpha-D-mannose + an inositol-1-phosphodihydroceramide
Mass and charge balanced.

The same reaction in each source database:
- Rhea 66300: an inositol-1-phosphodihydroceramide + GDP-alpha-D-mannose = an alpha-D-mannosylinositol-1-phosphodihydroceramide + GDP + H(+)
